Involvement of glutamine and serine in the shikimate pathway
Defense Priming in Nicotiana tabacum Accelerates and Amplifies ‘New’ C/N Fluxes in Key Amino Acid Biosynthetic Pathways. Nils Hanik, et al. Plants (Basel). 2020 Jul;9(7):851. PMC7411752, F5
